PerR regulon
Streptococcus pyogenes MGAS315, CollecTF

Regulator gene: Q9A1M6

Repressed targets (2):
- SpyM3_1770: site TTAGAATCATTTTAA at NC_004070.1:1791687-1791701, DNA-array expression analysis, EMSA, PSSM site search, qRT-PCR [RNA], PMID 18773116
- SpyM3_1093: site TTAGAATTATTATAA at NC_004070.1:1137263-1137277, DNA-array expression analysis, EMSA, PSSM site search, qRT-PCR [RNA], PMID 18773116
